microRNA: hsa-miR-519c-3p
Species: Homo sapiens
Database: miRTarBase
Content: experimentally tested microRNA to target interactions; genes are those of the organism named

Repressed targets with strong evidence (6):
- TIMP2 (TIMP metallopeptidase inhibitor 2): Luciferase reporter assay, qRT-PCR, Western blot; PMID 22262409
- ELAVL1 (ELAV like RNA binding protein 1): qRT-PCR, Western blot (site CCTCCTCCGGCTGGTGCATTTT, TTAACCTCTGAGAGTCTGCGCT); PMID 19088191
- HIF1A (hypoxia inducible factor 1 subunit alpha): Luciferase reporter assay, qRT-PCR, Western blot (site AATGTTTGATTTTATGCACTTT); Luciferase reporter assay, qRT-PCR, Western blot, Other; PMID 20233879, 33177098
- ABCG2 (ATP binding cassette subfamily G member 2 (JR blood group)): Western blot, Luciferase reporter assay, qRT-PCR (site UUUAUAUAGCAAGAUGCAUUUG); Luciferase reporter assay; Immunoblot, Luciferase reporter assay, qRT-PCR; PMID 18573883, 19825807, 21219875
- CDKN1A (cyclin dependent kinase inhibitor 1A): Luciferase reporter assay, qRT-PCR, Western blot; PMID 22262409
- PTEN (phosphatase and tensin homolog): Luciferase reporter assay, qRT-PCR, Western blot; PMID 22262409

Weak evidence from HITS-CLIP, PMID 19536157 (15):
KBTBD6, IFNLR1, KLRD1, MOCS2, CDCA4, C3orf18, FKTN, CHERP, IGF2R, MED8, ISY1, FAM114A1, TMTC1, ELF5, RFXAP

Weak evidence from HITS-CLIP, PMID 21572407 (1):
ARHGAP42

Weak evidence from HITS-CLIP, PMID 23313552 (4):
- PURB (purine rich element binding protein B)
- KLF10 (KLF transcription factor 10)
- CEMIP2 (cell migration inducing hyaluronidase 2)
- PRPF4 (pre-mRNA splicing tri-snRNP complex factor PRPF4)

Weak evidence from HITS-CLIP, PMID 23824327 (10):
ATAT1 CBX8 DICER1 ESR1 GRK3 PPARA PTPN9 SEC23B SLC35H1 USP32

Weak evidence from PAR-CLIP, HITS-CLIP, PMID 21572407 (2):
ACSL4, KLHL21

Weak evidence from PAR-CLIP, PMID 20371350 (25):
ASB6, BICD2, CCDC137, CCDC71L, CEP43, CLIP4, KBTBD2, KCNB1, LIMA1, LRPAP1, MIMS1, NKIRAS1, NR2F2, POU2F1, PRRG4, PSD3, RACGAP1, RUNX3, SCAMP2, SESN3, TMEM109, TSKU, ZBTB37, ZNF35, ZNF70

Weak evidence from PAR-CLIP, PMID 21572407 (73):
- UBXN2A (UBX domain protein 2A)
- TFAP4 (transcription factor AP-4)
- FEM1B (fem-1 homolog B)
- ZNF224 (zinc finger protein 224)
- WASL (WASP like actin nucleation promoting factor)
- MOSMO (modulator of smoothened)
- MBNL3 (muscleblind like splicing regulator 3)
- CDC50A (cell division cycle 50 P4-ATPase accessory subunit A)
- RAB10 (RAB10, member RAS oncogene family)
- LCLAT1 (lysocardiolipin acyltransferase 1)
- SLC25A44 (solute carrier family 25 member 44)
- MCC (MCC regulator of Wnt signaling pathway)
- IPMK (inositol polyphosphate multikinase)
- KATNAL1 (katanin catalytic subunit A1 like 1)
- MECP2 (methyl-CpG binding protein 2)
- ARHGAP12 (Rho GTPase activating protein 12)
- RPF2 (ribosome production factor 2 homolog)
- SMOC1 (SPARC related modular calcium binding 1)
- FRS2 (fibroblast growth factor receptor substrate 2)
- ZNF681 (zinc finger protein 681)
- TCF7L2 (transcription factor 7 like 2)
- EPHA4 (EPH receptor A4)
- CHEK2 (checkpoint kinase 2)
- FANCM (FA complementation group M)
- MSMO1 (methylsterol monooxygenase 1)
- STK11IP (serine/threonine kinase 11 interacting protein)
- WIPF2 (WAS/WASL interacting protein family member 2)
- GDF11 (growth differentiation factor 11)
- TNFRSF21 (TNF receptor superfamily member 21)
- TPRG1L (tumor protein p63 regulated 1 like)
- SKA2 (spindle and kinetochore associated complex subunit 2)
- CFL2 (cofilin 2)
- TGFBR2 (transforming growth factor beta receptor 2)
- GNPTAB (N-acetylglucosamine-1-phosphate transferase subunits alpha and beta)
- PVR (PVR cell adhesion molecule)
- TMEM200C (transmembrane protein 200C)
- SLC5A3 (solute carrier family 5 member 3)
- ZNF107 (zinc finger protein 107)
- GLCE (glucuronic acid epimerase)
- SOCS7 (suppressor of cytokine signaling 7)
- RLIM (ring finger protein, LIM domain interacting)
- LIN52 (lin-52 DREAM MuvB core complex component)
- DNAJB14 (DnaJ heat shock protein family (Hsp40) member B14)
- HABP4 (hyaluronan binding protein 4)
- RAP2C (RAP2C, member of RAS oncogene family)
- FICD (FIC domain protein adenylyltransferase)
- CSDE1 (cold shock domain containing E1)
- DYNC1LI2 (dynein cytoplasmic 1 light intermediate chain 2)
- ENPP5 (ectonucleotide pyrophosphatase/phosphodiesterase family member 5)
- SAMD8 (sterile alpha motif domain containing 8)
- RPS6KA5 (ribosomal protein S6 kinase A5)
- EGLN3 (egl-9 family hypoxia inducible factor 3)
- GATA6 (GATA binding protein 6)
- ZBTB18 (zinc finger and BTB domain containing 18)
- HOXB3 (homeobox B3)
- REEP3 (receptor accessory protein 3)
- SATB2 (SATB homeobox 2)
- HSPA13 (heat shock protein family A (Hsp70) member 13)
- ENPP4 (ectonucleotide pyrophosphatase/phosphodiesterase 4)
- POGZ (pogo transposable element derived with ZNF domain)
- MFF (mitochondrial fission factor)
- RB1 (RB transcriptional corepressor 1)
- EFCAB14 (EF-hand calcium binding domain 14)
- DCTPP1 (dCTP pyrophosphatase 1)
- MAVS (mitochondrial antiviral signaling protein)
- PPP6R3 (protein phosphatase 6 regulatory subunit 3)
- UEVLD (UEV and lactate/malate dehyrogenase domains)
- DNAJC28 (DnaJ heat shock protein family (Hsp40) member C28)
- FCHO2 (FCH and mu domain containing endocytic adaptor 2)
- RDH11 (retinol dehydrogenase 11)
- FJX1 (four-jointed box kinase 1)
- DAD1 (defender against cell death 1)
- CERCAM (cerebral endothelial cell adhesion molecule)

Weak evidence from PAR-CLIP, PMID 22012620 (47):
SALL3, TMEM196, CLCN3, KMT2B, SLAIN2, MCUR1, ARL10, ICMT, INO80D, ATMIN, EEIG2, ELAVL2, BTG1, RASGEF1A, HAS3, CLEC12B, GALNT3, HIVEP2, PAK2, NHSL2, BRI3BP, PALS1, PEX13, RABGAP1, SLC12A7,
ADARB2, SAMTOR, IRF2, CUL3, DPP8, LEFTY1, PIGA, HADHB, PER1, MBNL1, DNAJB6, CCND2, U2SURP, DPYSL2, RPRD2, RAG1, MAP1B, ETNK1, ATP6V1C1, KREMEN1, CCSAP, PLEKHB2

Weak evidence from PAR-CLIP, PMID 22100165 (5):
- CDADC1 (cytidine and dCMP deaminase domain containing 1)
- FAM9C (family with sequence similarity 9 member C)
- MACIR (macrophage immunometabolism regulator)
- PRNP (prion protein (Kanno blood group))
- WNK3 (WNK lysine deficient protein kinase 3)

Weak evidence from PAR-CLIP, PMID 22291592 (2):
- SNX5 (sorting nexin 5)
- DDR2 (discoidin domain receptor tyrosine kinase 2)

Weak evidence from PAR-CLIP, PMID 23446348 (43):
BNIP2, BTG3, CENPQ, CEP97, CLIC4, CMPK1, CREBRF, EPS15L1, FNBP1L, IFNAR2, KIF23, KLHL36, LZIC, MCM7, MFAP2, NABP1, NACC2, NAGK, NIBAN1, NIPA1, NR2C2, NUFIP2, PARP1, PCLAF, PHTF2,
PKNOX1, POLR1B, PPIG, PRKAA1, QKI, RAN, RBM20, RPP14, RRAGD, SEPTIN2, SMAD4, SRSF2, TMEM242, UBN2, ZNF202, ZNF317, ZNF417, ZNFX1

Weak evidence from PAR-CLIP, PMID 23592263 (75):
- ADAR (adenosine deaminase RNA specific)
- ANKH (ANKH inorganic pyrophosphate transport regulator)
- ANKRD33B (ankyrin repeat domain 33B)
- ANKRD50 (ankyrin repeat domain 50)
- APH1A (aph-1A gamma-secretase subunit)
- ARHGAP1 (Rho GTPase activating protein 1)
- ARID4B (AT-rich interaction domain 4B)
- ATL3 (atlastin GTPase 3)
- BBX (BBX high mobility group box domain containing)
- BLCAP (BLCAP apoptosis inducing factor)
- BTF3L4 (basic transcription factor 3 like 4)
- CAPRIN2 (caprin family member 2)
- CASP2 (caspase 2)
- CNOT4 (CCR4-NOT transcription complex subunit 4)
- CNOT6L (CCR4-NOT transcription complex subunit 6 like)
- COX10 (cytochrome c oxidase assembly factor heme A:farnesyltransferase COX10)
- CSNK1A1 (casein kinase 1 alpha 1)
- DAZAP2 (DAZ associated protein 2)
- DLG5 (discs large MAGUK scaffold protein 5)
- EMSY (EMSY transcriptional repressor, BRCA2 interacting)
- F3 (coagulation factor III, tissue factor)
- FBXL5 (F-box and leucine rich repeat protein 5)
- FOXQ1 (forkhead box Q1)
- FZD6 (frizzled class receptor 6)
- GNS (glucosamine (N-acetyl)-6-sulfatase)
- GPR157 (G protein-coupled receptor 157)
- HBP1 (HMG-box transcription factor 1)
- HMGB3 (high mobility group box 3)
- HSPA8 (heat shock protein family A (Hsp70) member 8)
- KCTD10 (potassium channel tetramerization domain containing 10)
- KIF13A (kinesin family member 13A)
- KLHL28 (kelch like family member 28)
- LAPTM4A (lysosomal protein transmembrane 4 alpha)
- LASP1 (LIM and SH3 protein 1)
- LDLR (low density lipoprotein receptor)
- MAP3K2 (mitogen-activated protein kinase kinase kinase 2)
- MAPKBP1 (mitogen-activated protein kinase binding protein 1)
- MARK2 (microtubule affinity regulating kinase 2)
- MIDN (midnolin)
- MIGA2 (mitoguardin 2)
- MLLT1 (MLLT1 super elongation complex subunit)
- MPDU1 (mannose-P-dolichol utilization defect 1)
- MPLKIP (M-phase specific PLK1 interacting protein)
- NETO2 (neuropilin and tolloid like 2)
- NFAT5 (nuclear factor of activated T cells 5)
- NFIB (nuclear factor I B)
- NIN (ninein)
- NR1D2 (nuclear receptor subfamily 1 group D member 2)
- NRBP1 (nuclear receptor binding protein 1)
- NTN1 (netrin 1)
- PAQR5 (progestin and adipoQ receptor family member 5)
- PDGFB (platelet derived growth factor subunit B)
- PDRG1 (p53 and DNA damage regulated 1)
- PITPNA (phosphatidylinositol transfer protein alpha)
- PXK (PX domain containing serine/threonine kinase like)
- RAB5B (RAB5B, member RAS oncogene family)
- RPS27A (ribosomal protein S27a)
- SEMA7A (semaphorin 7A (JohnMiltonHagen blood group))
- SGMS1 (sphingomyelin synthase 1)
- SHOC2 (SHOC2 leucine rich repeat scaffold protein)
- SLC30A1 (solute carrier family 30 member 1)
- SOX4 (SRY-box transcription factor 4)
- SPTY2D1 (SPT2 chromatin protein domain containing 1)
- STX6 (syntaxin 6)
- TAOK1 (TAO kinase 1)
- TAX1BP1 (Tax1 binding protein 1)
- TFAM (transcription factor A, mitochondrial)
- TRIP10 (thyroid hormone receptor interactor 10)
- TSG101 (tumor susceptibility 101)
- UBTF (upstream binding transcription factor)
- ZBTB34 (zinc finger and BTB domain containing 34)
- ZBTB5 (zinc finger and BTB domain containing 5)
- ZDHHC20 (zDHHC palmitoyltransferase 20)
- ZFYVE9 (zinc finger FYVE-type containing 9)
- ZNF652 (zinc finger protein 652)

Weak evidence from PAR-CLIP, PMID 24398324 (17):
POC1B-GALNT4, TRIM37, CAMSAP2, MAPRE3, DNAJB9, PPP1R15B, KIAA1191, SKIL, ZBTB4, RBBP6, MAP7, LAMTOR1, MAPK1, TMEM127, GALNT4, PTPN4, C3orf38

Weak evidence from PAR-CLIP, PMID 26701625 (14):
SLCO5A1, KLHL8, NBL1, DCBLD2, COX6C, TNFRSF10B, UBC, KLHDC10, CELF1, KDM6B, PKMYT1, EREG, MICOS10-NBL1, SEC16A

Weak evidence from PAR-CLIP, PMID 27292025 (11):
ABHD12, ATP6V0E1, GRB10, HNRNPUL1, LIMK1, LRCH3, NDUFAF3, PRR5-ARHGAP8, SACK1F, STX3, VAMP3
